EC 2.4.1.153: UDP-N-acetylglucosamine-dolichyl-phosphate N-acetylglucosaminyltransferase (BRENDA)
Reaction: UDP-N-acetyl-alpha-D-glucosamine + dolichyl phosphate = UDP + dolichyl N-acetyl-alpha-D-glucosaminyl phosphate
Class: Transferases > Glycosyltransferases > Hexosyltransferases
Synonyms: acetylglucosaminyltransferase, uridine diphosphoacetylglucosamine-dolichol phosphate, AglK, Dol-P-GlcNAc synthase, dolichyl phosphate acetylglucosaminyltransferase, dolichyl phosphate N-acetylglucosaminyltransferase, dolichyl-phosphate alpha-N-acetylglucosaminyltransferase, UDP-N-acetylglucosamine-dolichol phosphate N-acetylglucosaminyltransferase
MetaCyc pathways: protein N-glycosylation (Methanococcus voltae)

Protein in Methanococcus voltae: aglK (B3VA58) [Larkin 2013]
Natural substrates and products in Methanococcus voltae: UDP-N-acetyl-alpha-D-glucosamine + dolichyl phosphate -> UDP + dolichyl N-acetyl-alpha-D-glucosaminyl phosphate (the enzyme initiates the N-linked glycan biosynthesis in the cytoplasm by transfer of N-acetyl-alpha-D-glucosamine to the membrane bound acceptor dolichyl phosphate) [Larkin 2013]
Substrates and products in Methanococcus voltae: UDP-N-acetyl-alpha-D-glucosamine + dolichyl phosphate -> UDP + dolichyl N-acetyl-alpha-D-glucosaminyl phosphate (the enzyme shows much higher activity with the shorter, native-like (C5560) dolichyl monophosphate substrate compared with the longer (C85105) dolichyl monophosphate, indicating a strong preference of the enzyme for the shorter dolichols found in archaea) [Larkin 2013]
Metals and ions in Methanococcus voltae: Ca2+ (enzymatic activity requires divalent metal cations Ca2+, Mn2+, or Mg2+) [Larkin 2013]; Mg2+ (enzymatic activity requires divalent metal cations Ca2+, Mn2+, or Mg2+) [Larkin 2013]; Mn2+ (enzymatic activity requires divalent metal cations Ca2+, Mn2+, or Mg2+) [Larkin 2013]
Inhibitors (-) in Methanococcus voltae: EDTA [Larkin 2013]
Function in Methanococcus voltae: metabolism (the enzyme initiates the N-linked glycan biosynthesis in the cytoplasm by transfer of N-acetyl-alpha-D-glucosamine to the membrane bound acceptor dolichyl phosphate) [Larkin 2013]
Localisation in Methanococcus voltae: cytoplasm (the enzyme initiates the N-linked glycan biosynthesis in the cytoplasm by transfer of N-acetyl-D-glucosamine to the membrane bound acceptor dolichyl phosphate. The recombinant enzyme produced in Escherichia coli sediments with the membrane fraction and requires detergent for solubility, suggesting it may contain hydrophobic regions that associate with the membrane) [Larkin 2013]; membrane (the enzyme initiates the N-linked glycan biosynthesis in the cytoplasm by transfer of N-acetyl-alpha-D-glucosamine to the membrane bound acceptor dolichyl phosphate. The recombinant enzyme produced in Escherichia coli sediments with the membrane fraction and requires detergent for solubility, suggesting it may contain hydrophobic regions that associate with the membrane) [Larkin 2013]
Subunits in Methanococcus voltae: x * 28175, calculated from sequence [Larkin 2013]
Molecular weight in Methanococcus voltae: 28175 Da (x * 28175, calculated from sequence) [Larkin 2013]
pH optimum in Methanococcus voltae: 7.5 (assay at) [Larkin 2013]
Temperature optimum in Methanococcus voltae: 25 °C (assay at) [Larkin 2013]
Cloning in Methanococcus voltae: overexpression in Escherichia coli with N-terminal T7 and C-terminal His6 tags [Larkin 2013]
Names used in Methanococcus voltae: AglK [Larkin 2013]; Dol-P-GlcNAc synthase [Larkin 2013]

Protein in Homo sapiens: studied in [Alhadeff 1984]; normal controls and patients with cystic fibrosis and diabetes mellitus [Alhadeff 1983]
Natural substrates and products in Homo sapiens: UDP-N-acetyl-D-glucosamine + dolichyl phosphate -> UDP + dolichyl N-acetyl-alpha-D-glucosaminyl phosphate (one of the initial steps of the lipid-mediated glycosylation pathway) [Alhadeff 1983]
Substrates and products in Homo sapiens: UDP-N-acetyl-D-glucosamine + dolichyl phosphate -> UDP + dolichyl N-acetyl-alpha-D-glucosaminyl phosphate [Alhadeff 1984, Alhadeff 1983]
Metals and ions in Homo sapiens: divalent cation (required) [Alhadeff 1984]; Mn2+ (divalent cation required, 5 mM Mn2+ is optimal) [Alhadeff 1983]
Activators (+) in Homo sapiens: detergent (required at low concentrations) [Alhadeff 1984]; Nonidet P-40 (detergent required) [Alhadeff 1983]; Triton X-100 (detergent required) [Alhadeff 1983]
Specific activity in Homo sapiens: specific activities of dolichyl phosphate-mannosyltransferase are comparable in liver homogenates from normal controls and patients with cystic fibrosis and diabetes mellitus [Alhadeff 1983]
Localisation in Homo sapiens: particle-bound (90% of the activity is particulate) [Alhadeff 1984]
Source tissue in Homo sapiens: liver [Alhadeff 1984]; liver (normal controls and patients with cystic fibrosis and diabetes mellitus) [Alhadeff 1983]
pH optimum in Homo sapiens: 7.8 (broad with maximum near pH 7.8) [Alhadeff 1984]; 7.8 [Alhadeff 1983]

Protein in Methanococcus voltae PS: aglK (B3VA58) [Larkin 2013]
Natural substrates and products in Methanococcus voltae PS: UDP-N-acetyl-alpha-D-glucosamine + dolichyl phosphate -> UDP + dolichyl N-acetyl-alpha-D-glucosaminyl phosphate (the enzyme initiates the N-linked glycan biosynthesis in the cytoplasm by transfer of N-acetyl-alpha-D-glucosamine to the membrane bound acceptor dolichyl phosphate) [Larkin 2013]
Substrates and products in Methanococcus voltae PS: UDP-N-acetyl-alpha-D-glucosamine + dolichyl phosphate -> UDP + dolichyl N-acetyl-alpha-D-glucosaminyl phosphate (the enzyme shows much higher activity with the shorter, native-like (C5560) dolichyl monophosphate substrate compared with the longer (C85105) dolichyl monophosphate, indicating a strong preference of the enzyme for the shorter dolichols found in archaea) [Larkin 2013]

Protein in Arabidopsis thaliana: studied in [Koizumi 2003]
Application in Arabidopsis thaliana: biotechnology (use of enzyme gene in combination with tunicamycin as a selection marker for transformation of Arabidopsis, identification of transformants at a very early stage post germinantion) [Koizumi 2003]

References:
[Alhadeff 1984] Alhadeff, J.A.; Watkins P. Lipid-mediated glycosylation in human liver. Characterization of the enzymatic transfer of N-acetylglucosamine from UDP-N-acetylglucosamine and mannose from GDP-mannose to dolichyl phosphate (1984), Enzyme, 31, 90-103.
[Alhadeff 1983] Alhadeff, J.A.; Watkins P. Dolichyl phosphate-mannosyltransferase and dolichyl phosphate-N-acetylglucosaminyltransferase activities in liver preparations from normal controls and patients with cystic fibrosis and diabetes mellitus (1983), Clin. Chim. Acta, 134, 1-9.
[Koizumi 2003] Koizumi, N. A chimeric tunicamycin resistance gene as a new selectable marker for Arabidopsis thaliana (2003), Plant Biotechnol., 20, 305-309.
[Larkin 2013] Larkin, A.; Chang, M.M.; Whitworth, G.E.; Imperiali, B. Biochemical evidence for an alternate pathway in N-linked glycoprotein biosynthesis (2013), Nat. Chem. Biol., 9, 367-373.